Relations of Homo sapiens N-acetyl-D-galactosamine 6-phosphate(2-) in HumanCyc, through Pathway Commons
These relations were computed from reaction records, so a cited paper may support only one of the underlying steps.

N-acetyl-D-galactosamine 6-phosphate(2-) is produced from N-acetyl-D-galactosamine.
N-acetyl-D-galactosamine 6-phosphate(2-) is used to produce D-galactosamine 6-phosphate(1-); acetate.